EC 4.6.1.1: adenylate cyclase (BRENDA) (part 9 of 25)
Reaction: ATP = 3',5'-cyclic AMP + diphosphate

Activators (+) (continued):
- GTPgammaS; Homo sapiens [Oener 2010]
- GTPgammaS (a nonhydrolysable GTP analogue, increases AC activity); Homo sapiens [Kloster 2008]
- GTPgammaS (in the presence of Mg2+, GTPgammaS increases adenylyl cyclase activity 4fold, with an EC50 value of 80 nM); Mus musculus [Goettle 2009]
- GTPgammaS (stimulates the enzyme in hyperglycemic and control vascular smooth muscle cells); Rattus norvegicus [Li 2008]
- GTPgammaS (stimulation of activity occurs at 0.005 mM); Rattus norvegicus [Nikolic 2013]
- GTPgammaS (up to 14fold stimulation); Ruditapes philippinarum [Valbonesi 2004]
- guanosine 5'-(beta,gamma-imido)tri-phosphate (up to 4fold stimulation); Ruditapes philippinarum [Valbonesi 2004]
- guanosine 5'-(beta,gamma-imido)triphosphate (activation); Homo sapiens, Rattus norvegicus, Bos taurus, Cavia porcellus, Canis lupus familiaris, Mus musculus [Read 1991, Rodan 1980, Asbury 1978, Deschodt-Lanckman 1977, Plesneva 1998, Colvin 1991, Pozo 1996, Nair 1991, Wadman 1991]
- guanosine 5'-(gamma-thio)triphosphate (stimulation of enzyme activity up to 3.5fold); Mytilus galloprovincialis [Fabbri 2006]
- guanosine diphosphate methylene phosphate (activation); Sus scrofa [Forsyth 1978]
- H89 (specific inhibitor of protein-kinase A, significantly increases cumulus cell cAMP concentrations at 0.0001 and 0.03 mM); Bos taurus [Lastro 2006]
- HCO3-; Homo sapiens [Baudouin-Legros 2008]
- HCO3- (50 mM, 5-20fold activation in the presence of Mg2+, 3fold activation in the presence of Mn2+); Mus musculus, Rattus norvegicus [Jaiswal 2001]
- HCO3- (mediates cAMP production); Homo sapiens [Schmid 2007]
- HCO3- (sAC stimulation increases more than 2fold between pH 7 and 8); Mus musculus [Xie 2006]
- HCO3- (the enzyme is directly activated by bicarbonate); Homo sapiens [Kleinboelting 2014]
- IBMX (increases basal renin release); Mus musculus [Ortiz-Capisano 2007a]
- Insulin (the stimulatory effect of insulin on adenylyl cyclase is decreased to 28% in the presence of 0.1 mM Ca2+); Tetrahymena pyriformis [Derkach 2010]
- ionomycin (increases intracellular Ca2+ concentrations, significantly increases cumulus cell cAMP concentrations); Bos taurus [Lastro 2006]
- isoprenaline; Rattus norvegicus, Homo sapiens [Wang 2007, Willoughby 2006]
- isoproterenol; Homo sapiens [Kloster 2008, Tovey 2008, Oener 2010]
- isoproterenol (in the presence of GTP (0.01 mM), isoproterenol increases adenylyl cyclase activity approximately 2fold, with an EC50 value of 12 nM); Mus musculus [Goettle 2009]
- isoproterenol (isoproterenol-stimulated AC activity is potentiated by bile salts activation of PKCalpha and delta); Homo sapiens [Beazely 2006]
- isoproterenol (significantly activates cortical adenylyl cyclase); Oryctolagus cuniculus [Erdorf 2011]
- isoproterenol (stimulates); Homo sapiens [Jiang 2008]
- isoproterenol (stimulates AC6 resulting in a significant increase in the arborization process); Rattus norvegicus [Gros 2006]
- L-(+)-2,3-butanediol (isoform AC6 shows about 55% stimulation of activity with 100 mM L-(+)-2,3-butanediol, isoform AC9 shows about 45% stimulation of activity with 100 mM L-(+)-2,3-butanediol); Homo sapiens [Hasanuzzaman 2010]
- light (the enzyme is light-activated); Euglena gracilis [Lomovatskaya 2008]
- linoleic acid (strong activation at 0.1 mM); Mycobacterium tuberculosis [Abdel Motaal 2006]
- linolenic acid (strong activation at 0.1 mM); Mycobacterium tuberculosis [Abdel Motaal 2006]
- lisuride (h5-HT6/rAC2 cell line highly responsive); Rattus norvegicus [Nawoschik 2007]
- meso-2,3-butanediol (isoform AC6 shows about 15% stimulation of activity with 100 mM meso-2,3-butanediol, isoform AC7 shows about 28% stimulation of activity with 100 mM meso-2,3-butanediol, isoform AC9 shows about 10% stimulation of activity with 100 mM meso-2,3-butanediol); Homo sapiens [Hasanuzzaman 2010]
- Mur-L-Ala-D-Glu; Candida albicans [Xu 2008]
- MurNAc-L-Ala-D-Glu; Candida albicans [Xu 2008]
- NaCl (Rv1647 is slightly activated at 500 mM); Mycobacterium tuberculosis [Shenoy 2006]
- NaF; Rattus norvegicus, Nicotiana tabacum, Medicago sativa, Bryum argenteum [Li 2008, Lomovatskaya 2008]
- NaF (activates the transmembrane isozyme, but not the soluble isozyme); Solanum tuberosum [Lomovatskaya 2008]
- NaF (activation); Bos taurus, Bombyx mori, Homo sapiens, Rattus norvegicus, Carassius auratus, Mus musculus [Yeager 1985, Morishima 1978, Reddy 1978, Sethi 1993, Plesneva 1998, Kirkham 1993, Pozo 1996, Khan 1990, Wang 1991]
- NaF (stimulates tmAC activity 2.9fold); Strongylocentrotus purpuratus [Beltran 2007]
- NaHCO3 (10 mM, 30fold activation, half-maximal activation at 11 mM); Homo sapiens [Litvin 2003]
- Nicotine (nicotine treatment in adulthood produces an immediate increase in adenylate cyclase activity in males that disappears upon withdrawal, nicotine increases the activating effect of forskolin, especially in males, overview); Rattus norvegicus [Slotkin 2008]
- NKH 477 (application of NKH 477, a water-soluble forskolin analog, stimulates membrane-bound adenylyl cyclase); Periplaneta americana [Rotte 2009]
- NKH477; Apis mellifera [Balfanz 2012]
- NKH477 (a water soluble forskolin analogue that directly stimulates AC); Mus musculus [Gao 2008a]
- NKH477 (half-maximal activation with NKH477 is in the low micromolar range with 0.0102 mM for isoform AC3 and 0.0036-0.0081 mM for native enzyme); Apis mellifera [Fuss 2010]
- norepinephrine; Apis mellifera [Balfanz 2012]
- norepinephrine (about 2fold activation by 0.1 mM); Mus musculus [Goettle 2009]
- norepinephrine (activates endogenously expressed b-adrenergic receptors, signal transduction from beta-adrenergic receptors via trimeric Gs proteins to their downstream targets, e.g. ACs); Apis mellifera [Wachten 2006]
- norepinephrine (significantly activates cortical adenylyl cyclase); Oryctolagus cuniculus [Erdorf 2011]
- oleic acid (strong activation at 0.1 mM); Mycobacterium tuberculosis [Abdel Motaal 2006]
- palmitic acid (stimulates 3fold); Mycobacterium tuberculosis [Abdel Motaal 2006]
- pertussis toxin; Mus musculus [Strait 2007]
- pertussis toxin (catalyses ADP-ribosylation of a cysteine residue on GalphaI, causing the G-protein complex to become uncoupled from the receptor, significantly increases cAMP concentrations); Bos taurus [Lastro 2006]
- phorbol 12-myristate 13-acetate (PKC-selective activator, stimulates AC2); Rattus norvegicus [Nawoschik 2007]
- pituitary adenylate cyclase activating polypeptide; Rattus norvegicus [Latini 2010]
- pituitary adenylate cyclase-activating polypeptide; Macaca fascicularis, Callithrix jacchus [Jolivel 2009]
- pituitary adenylate cyclase-activating polypeptide (i.e. PACAP, a neurotrophic and neuromodulatory peptide, differentially modulates AMPA receptor-mediated current in CA1 pyramidal neurons by activation of PAC1 and VPAC2 receptors, both involving the cAMP/PKA pathway, mechanism and regulation, overview. It also enhances NMDA receptor-mediated currents); Rattus norvegicus [Costa 2009]
- PKC; Homo sapiens [Willoughby 2007]
- PMA (potentiates drug-stimulated cAMP accumulation); Cricetulus griseus, Mus musculus [Beazely 2006]
- polidocanol; Mycobacterium tuberculosis [Abdel Motaal 2006]
- prostaglandin E1; Homo sapiens [Willoughby 2006]
- protein kinase A (stimulates cAMP in the brain, the activation is increased in brains of patients with bipolar mood disorders, overview); Homo sapiens [Dwivedi 2008]
- Protein kinase C (phosphorylation); Homo sapiens [Bernatchez 2003]
- pyruvate (activation); Glutamicibacter nicotianae [Takai 1974]
- Ras2 (for full activation of the AC in vivo RAS2-GTP, CAP and Gpa2 modulate the enzyme synergistically); Schizosaccharomyces pombe [Linder 2006]
- Ras2 (in its GTP-bound form is essential for activation in vivo and functions as a direct stimulator of adenylate cyclase activity in vitro); Saccharomyces cerevisiae [Linder 2006]
- relaxin (AC5 activity is potentiated by PKCzeta after exposure to relaxin); Homo sapiens [Beazely 2006]
- serotonin (AC2 stimulation followed by cAMP accumulation, no effect on AC5. AC2 co-transfected with Gs protein shows a synergistic effect on both baseline and agonist-stimulated cAMP accumulation. In the combined presence of Golf and AC2, the level of cAMP accumulation is enhanced in the agonist-stimulated cell line to levels equaling those of the AC2-expressing cell line only, with no effect on baseline activity. Similarly, when AC5 is co-expressed with Gs a synergistic effect with this pairing on both baseline and agonist-stimulated cAMP accumulation versus control can be observed. Because baseline activity is so high with the AC5/Gs pairing, the difference between stimulated and non-stimulated treatments is not significant. The AC5/Golf pairing fails to show any enhancement in cAMP accumulation upon serotonin stimulation, and no effect on baseline activity); Rattus norvegicus [Nawoschik 2007]
- serotonin (significant stimulation of enzyme activity); Ruditapes philippinarum [Valbonesi 2004]
- serotonin (the stimulatory effect of serotonin on adenylyl cyclase activity (253%) is enhanced in the presence of 0.005 mM Ca2+); Tetrahymena pyriformis [Derkach 2010]
- SKF-82958; Mus musculus [Mann 2009]
- SKF-82958 (a D1 dopaminergic receptor agonist); Mus musculus [Mann 2008]
- Sodium fluoride; Homo sapiens, Rattus norvegicus [Wann 2009]
- sphingosine 1-phosphate (stimulates); Homo sapiens [Jiang 2008]
- staurosporine (non-specific protein-kinase C inhibitor, significantly increases cumulus cell cAMP concentrations); Bos taurus [Lastro 2006]
- stimulating G protein; Rattus norvegicus [Wann 2009]
- stimulating G protein (AC1 activity is regulated by both Ca2+/calmodulin and G proteins); Mus musculus [Zhang 2008]
- stimulating G protein (GalphaS proteins, the activation of the chimeric mutant dimer of AC2/AC5 is highly increased compared to the single isozymes, overview); Mus musculus [Baragli 2008]
- stimulating G protein (GalphaS, and Gbeta1 and Ggamma2 subunits, G-protein-coupled receptors couple Galphas and activate isozyme ACVI); Homo sapiens [Sakihama 2008]
- stimulating G protein (Galphai subunits contribute to the reduction of adenylyl cyclase activity after either forskolin or GalphaS activation); Mus musculus [Bosier 2009]
- stimulating G protein (activating Gsalpha migrates from lipid rafts to nonraft membrane domains in prefrontal cortex and cerebellum in response to chronic, but not acute, treatment with tricyclic or selective serotonin reuptake inhibitor antidepressants, resulting in a more facile association with adenylyl cyclase and increased of cAMP formation. The alteration in membrane localization is unique to Gsalpha, another caveolae and lipid raft resident G-protein, Gqalpha is unaltered); Homo sapiens [Donati 2008]
- stimulating G protein (both alpha and betagamma subunits, activated by GTP binding, can modulate activity of effectors in transduction signaling, including adenylyl cyclase. In depressed patients, the expression of stimulatory G protein is increased and of inhibitory G protein is decreased, which suggests greater stimulation of the cAMP pathway); Homo sapiens [Dwivedi 2008]
- stimulating G protein (i.e. s-Gs, comprising G protein subunits beta and gamma, binds to the cytoplasmic domains, structure overview, isozyme group II consists of Gbetagamma-stimulated AC 2, 4 and 7, G proteins interact with AC mainly through their switch II alpha-helices, which are conformational sensors for the alpha-activation state, mode of regulation, overview); Mammalia [Sadana 2009]
- stimulating G protein (i.e. s-Gs, comprising G protein subunits beta and gamma, binds to the cytoplasmic domains, structure overview, isozyme group II consists of Gbetagamma-stimulated AC 2, 4 and 7, G proteins interact with adenylate cyclase mainly through their switch II alpha-helices, which are conformational sensors for the alpha-activation state, mode of regulation, overview); Mus musculus [Sadana 2009]
- sumatriptan (h5-HT6/rAC2 cell line highly responsive); Rattus norvegicus [Nawoschik 2007]
- synthetic muramyl dipeptides (subunits of bacterial peptidoglycan, strong activation of the enzyme and of hyphal growth, NMR analysis, overview. The LRR domain of Cyr1p is required as bindin gsite for Candida albicans response to the peptides, overview. Synergistic effects of synthetic muramyl dipeptides and CO2); Candida albicans [Xu 2008]
- thapsigargin (increases intracellular Ca2+ concentrations, significantly increases cumulus cell cAMP concentrations); Bos taurus [Lastro 2006]
- thapsigargin (thapsigargin-induced capacitative Ca2+ entry clearly stimulates AC8-mediated cAMP production at the single-cell level); Homo sapiens [Willoughby 2006]
- Triton X-100; Mycobacterium tuberculosis [Abdel Motaal 2006]
- UTP; Homo sapiens [Nlend 2007]
- Vasoactive intestinal peptide (activation); Mus musculus, Rattus norvegicus [Pozo 1996]
- Vasopressin; Mus musculus [Blount 2010]
- Vasopressin (causes halfmaximal stimulation of cAMP accumulation); Mus musculus [Strait 2007]

Inhibitors (-):
- 2',3'-O-(2,4,6-trinitrophenyl)-nucleotides (TNP-nucleotides) inhibit isoform ACI in the order of potency TNP-UTP=TNP-ATP>TNP-GTP=TNP-CTP>TNP-ADP>TNP-GDP>>>TNP-AMP. Specifically, the order of potency for isoform ACII is TNP-UTP >TNP-ATP=TNP-CTP >TNP-GTP >>TNP-ADP>TNP-GDP > TNP-AMP. Specifically, TNP-nucleotides inhibit isoform ACV in the order of potency: TNP-ATP>TNP-UTP>TNP-GTP=TNP-CTP>>TNP-ADP>TNP-GDP>TNP-AMP; Homo sapiens [Suryanarayana 2009]
- 2-amino-7-(furanyl)-7,8-dihydro-5(6H)-quinazolinone does not inhibit ACG and has only a partial inhibitory effect on ACA and ACB; Dictyostelium discoideum [Alvarez-Curto 2007]
- Epstein Barr virus infection prevents activation of the cAMP/PKA pathway, overview; Homo sapiens [Kloster 2008]
- G protein coupled receptor kinase 2 by sequestering Gbetagamma subunits in vivo decreases isoproterenol-elicited increase in cAMP accumulation in cells expressing ACVI. Pertussis toxin treatment does not alter the ability of G protein coupled receptor kinase 2 to attenuate isoproterenol-stimulated ACVI activity; Homo sapiens [Gao 2007]
- Galpha0 is not sufficient to inhibit AC5 or AC6, inhibition requires an intact cell membrane or additional protein interactions that are absent in a reconstituted in vitro system; Rattus norvegicus [Beazely 2006]
- HAMP domain of Rv1319c inhibits adenylyl cyclase activity; no inhibition of Rv1625c by P-site ATP analogues; the first ca. 200 amino acid region of Rv1264 holoenzyme is auto-inhibitory; Mycobacterium tuberculosis [Shenoy 2006]
- NaCl, KCl not inhibitory; Synechocystis sp. [Masuda 2005]
- PAM, a protein associated with Myc, inhibits AC1 activity in the picomolar to nanomolar range, is ineffective in regulating stimulated AC2 activity; Homo sapiens [Willoughby 2007]
- PleD is subject to tight feedback inhibition by the product c-diGMP; Caulobacter vibrioides [Sinha 2007]
- acute activation of cannabinoid receptor 1 leads to inhibition of isoenzymes ACI, AC III, AC VI and AC VIII; Homo sapiens [Rhee 2000]
- addition of one or two residues results in a slightly more inhibited phenotype. Addition of three residues results in only subtle changes, probably because the insertion of three residues is compatible with an extra-helical turn. In contrast, insertion of nine amino acids almost abolishes pH sensitivity; Mycobacterium tuberculosis [Findeisen 2007]
- antibodies against ACT fail to block Bordetella pertussis attachment to human A549 cells; Bordetella pertussis [Perez Vidakovics 2006]
- at 1 mM, D-galactose, D-mannose, L-arabinose, L-rhamnose, D-glucose, D-fructose, fructose 1,6-bisphosphate, glucose 6-phosphate, DL-threonine, L-isoleucine, L-valine, L-asparagine, L-histidine, L-aspartic acid, D-alanine, L-alanine, L-cysteine, L-leucine, glycine, sodium chloride, potassium chloride, sodium citrate, sodium acetate, sodium bicarbonate, NADH, glyoxylic acid, alpha-ketoglutarate, pyruvate and phosphoenolpyruvate do not significantly affect activity of the holoenzyme; Mycobacterium tuberculosis [Abdel Motaal 2006]
- class I AC is unaffected by up to 0.03 mM poly-phosphate 75; Mycobacterium tuberculosis [Guo 2009]
- cyclic AMP levels in photoreceptor cells are highest in darkness and reduced by light exposure, dopamine D4 receptor activation promotes light adaptation and suppresses the light-sensitive pool of cyclic AMP in photoreceptor cells; Mus musculus [Jackson 2009]
- foscarnet, a diphosphate analogue, is able to inhibit adenylate cyclase activity in uninfected rat cardiac myocytes, but does not inhibit recombinant AC activity in murine isozyme ACVI virus-infected myocytes; Mus musculus [Gao 2008a]
- full-length enzyme contains a large autoinhibitory C-terminal; Rattus norvegicus [Linder 2006]
- inhibition of NO, superoxide and or prostaglandin formation does not affect vasopressin-stimulated cAMP accumulation; Mus musculus [Strait 2007]
- inhibition of adenylyl cyclase, especially of isozyme ACVII, is involved in somatostatin anti-angiogenic actions; Mus musculus [Ristori 2008]
- inhibition of mutant catalytic domains by 2'(3')-O-(N-methylanthraniloyl)-modified nucleotides is reduced compared to the wild-type catalytic domain Cya2-446, overview; Escherichia coli [Linder 2008]
- inhibition studies of the purified catalytic subunits in the presence of forskolin; Mus musculus [Gille 2005]
- isozyme AC8 is neither stimulated by Gs nor inhibited by Gi; Mus musculus [Zhang 2008]
- lipopolysaacharides differentially affect the soluble and transmembrane isozymes in nuclei and chloroplasts; Solanum tuberosum [Lomovatskaya 2008]
- maximal inhibition of forskolin-stimulated adenylyl cyclase by buprenorphine and nalbuphine is increased in cells expressing regulator of G protein signaling RGS-insensitive Galphao CIGS, Galphai2 CIGS, or Galphai3 CIGS compared with their GalphaCI counterparts, but the RGS-insensitive mutation has little or no effect on the maximal inhibition by DAMGO and morphine; Homo sapiens [Clark 2008]
- monovalent ions exhibit dose-dependent inhibition from 30 to 200 mM; Rattus norvegicus [Nikolic 2013]

References:
[Yeager 1985] Yeager, R.E.; Heideman, W.; Rosenberg, G.B.; Storm, D.R. Purification of the calmodulin-sensitive adenylate cyclase from bovine cerebral cortex (1985), Biochemistry, 24, 3776-3783.
[Read 1991] Read, L.K.; Mikkelsen, R.B. Plasmodium falciparum-infected erythrocytes contain an adenylate cyclase with properties which differ from those of the host enzyme (1991), Mol. Biochem. Parasitol., 45, 109-120.
[Rodan 1980] Rodan, S.B.; Egan, J.J.; Golub, E.E.; Rodan, G.A. Comparison of bone and osteosarcoma adenylate cyclase. Partial purification of membranes and kinetic properties of enzyme (1980), Biochem. J., 185, 617-627.
[Morishima 1978] Morishima, I. Adenylate cyclase in silkworm. Properties of the enzyme in pupal fat body (1978), J. Biochem., 84, 1495-1500.
[Asbury 1978] Asbury, R.F.; Cook, G.H.; Wolff, J. Soluble adenylate cyclase from thyroid membranes (1978), J. Biol. Chem., 253, 5286-5292.
[Reddy 1978] Reddy, N.B.; Oliver, K.L.; Festoff, B.W.; Engel, W.K. Adenylate cyclase system of human skeletal muscle subcellular distribution and general problems (1978), Biochim. Biophys. Acta, 540, 371-388.
[Forsyth 1978] Forsyth, G.W.; Hamilton, D.L.; Goertz, K.E.; Oliphant, L.W. Some comparative properties and localization of porcine jejunal adenylate cyclase (1978), Can. J. Biochem., 56, 280-286.
[Deschodt-Lanckman 1977] Deschodt-Lanckman, M.; Robberecht, P.; Christophe, J. Characterization of VIP-sensitive adenylate cyclase in guinea pig brain (1977), FEBS Lett., 83, 76-80.
[Takai 1974] Takai, K.; Kurashina, Y.; Suzuki-Hori, C.; Okamoto, H.; Hayaishi, O. Adenylate cyclase from Brevibacterium liquefaciens. I. Purification, crystallization, and some properties (1974), J. Biol. Chem., 249, 1965-1972.
[Sethi 1993] Sethi, R.; Dhalla, K.S.; Shah, K.R.; Dhalla, N.S. Characterization of adenylyl cyclase in heart sarcolemma in the absence or presence of alamethicin (1993), Mol. Cell. Biol., 119, 185-193.
[Plesneva 1998] Plesneva, S.A.; Nalivaeva, N.N.; Zhuravin, I.A. Adenylate cyclase system of the rat striatum: regulatory properties and the effects of gangliosides (1998), Neurosci. Behav. Physiol., 28, 392-396.
[Kirkham 1993] Kirkham, D.M.; Henley, J.M. Characterization of adenylyl cyclase in goldfish brain (1993), Biochem. Pharmacol., 46, 1559-1563.
[Colvin 1991] Colvin, R.A.; Oibo, J.A.; Allen, R.A. Calcium inhibition of cardiac adenylyl cyclase. Evidence for two distinct sites of inhibition (1991), Cell Calcium, 12, 19-27.
[Pozo 1996] Pozo, D.; Segura, J.J.; Carrero, I.; Guijarro, L.G.; Prieto, J.C.; Calvo, J.R. Characterization of adenylyl cyclase stimulated by VIP in rat and mouse peritoneal macrophage membranes (1996), Biochim. Biophys. Acta, 1312, 249-254.
[Nair 1991] Nair, B.G.; Patel, T.B. Inhibition of hepatic adenylate cyclase by NADH (1991), Life Sci., 49, 915-923.
[Khan 1990] Khan, N.A.; Quemener, V.; Moulinoux, J.P. Inhibition of adenylate cyclase activity by polyamines in human erythrocyte plasma membranes (1990), Life Sci., 46, 43-47.
[Wadman 1991] Wadman, I.A.; Farndale, R.W.; Martin, B.R. Evidence for regulation of human platelet adenylate cyclase by phosphorylation. Inhibition by ATP and guanosine 5 -[beta-thio]diphosphate occur by distinct mechanisms (1991), Biochem. J., 276, 621-630.
[Wang 1991] Wang, P.; Storm, D.R. Purification and characterization of calmodulin-sensitive adenylyl cyclase from bovine brain (1991), Methods Enzymol., 195, 65-82.
[Jaiswal 2001] Jaiswal, B.S.; Conti, M. Identification and functional analysis of splice variants of the germ cell soluble adenylyl cyclase (2001), J. Biol. Chem., 276, 31698-31708.
[Litvin 2003] Litvin, T.N.; Kamenetsky, M.; Zarifyan, A.; Buck, J.; Levin, L.R. Kinetic Properties of "Soluble" Adenylyl Cyclase. Synergism between calcium and bicarbonate (2003), J. Biol. Chem., 278, 15922-15926.
[Rhee 2000] Rhee, M.H.; Nevo, I.; Avidor-Reiss, T.; Levy, R.; Vogel, Z. Differential superactivation of adenylyl cyclase isozymes after chronic activation of the CB1 cannabinoid receptor (2000), Mol. Pharmacol., 57, 746-752.
[Bernatchez 2003] Bernatchez, R.; Belkacemi, L.; Rassart, E.; Daoud, G.; Simoneau, L.; Lafond, J. Differential expression of membrane and soluble adenylyl cyclase isoforms in cytotrophoblast cells and syncytiotrophoblasts of human placenta (2003), Placenta, 24, 648-657.
[Fabbri 2006] Fabbri, E.; Capuzzo, A. Adenylyl cyclase activity and its modulation in the gills of Mytilus galloprovincialis exposed to Cr6+ and Cu2+ (2006), Aquat. Toxicol., 76, 59-68.
[Gille 2005] Gille, A.; Guo, J.; Mou, T.C.; Doughty, M.B.; Lushington, G.H.; Seifert, R. Differential interactions of G-proteins and adenylyl cyclase with nucleoside 5'-triphosphates, nucleoside 5'-[g-thio]triphosphates and nucleoside 5'-[b,g-imido]triphosphates (2005), Biochem. Pharmacol., 71, 89-97.
[Masuda 2005] Masuda, S.; Ono, T.a. Adenylyl cyclase activity of Cya1 from the cyanobacterium Synechocystis sp. strain PCC 6803 is inhibited by bicarbonate (2005), J. Bacteriol., 187, 5032-5035.
[Valbonesi 2004] Valbonesi, P.; Caselli, F.; Capuzzo, A.; Fabbri, E. Modulation of adenyl cyclase activity in the gills of Tapes philippinarum (2004), J. Exp. Zool. A, 301, 952-960.
[Beltran 2007] Beltran, C.; Vacquier, V.D.; Moy, G.; Chen, Y.; Buck, J.; Levin, L.R.; Darszon, A. Particulate and soluble adenylyl cyclases participate in the sperm acrosome reaction (2007), Biochem. Biophys. Res. Commun., 358, 1128-1135.
[Alvarez-Curto 2007] Alvarez-Curto, E.; Weening, K.E.; Schaap, P. Pharmacological profiling of the Dictyostelium adenylate cyclases ACA, ACB and ACG (2007), Biochem. J., 401, 309-316.
[Wang 2007] Wang, S.C.; Lai, H.L.; Chiu, Y.T.; Ou, R.; Huang, C.L.; Chern, Y. Regulation of type V adenylate cyclase by Ric8a, a guanine nucleotide exchange factor (2007), Biochem. J., 406, 383-388.
[Strait 2007] Strait, K.A.; Stricklett, P.K.; Kohan, D.E. Altered collecting duct adenylyl cyclase content in collecting duct endothelin-1 knockout mice (2007), BMC Nephrol., 8, 8.
[Baudouin-Legros 2008] Baudouin-Legros, M.; Hamdaoui, N.; Borot, F.; Fritsch, J.; Ollero, M.; Planelles, G.; Edelman, A. Control of Basal CFTR Gene Expression by Bicarbonate-Sensitive Adenylyl Cyclase in Human Pulmonary Cells (2008), Cell. Physiol. Biochem., 21, 75-86.
[Linder 2006] Linder, J.U. Class III adenylyl cyclases: molecular mechanisms of catalysis and regulation (2006), Cell. Mol. Life Sci., 63, 1736-1751.
[Gros 2006] Gros, R.; Ding, Q.; Chorazyczewski, J.; Pickering, J.G.; Limbird, L.E.; Feldman, R.D. Adenylyl cyclase isoform-selective regulation of vascular smooth muscle proliferation and cytoskeletal reorganization (2006), Circ. Res., 99, 845-852.
[Xie 2006] Xie, F.; Garcia, M.A.; Carlson, A.E.; Schuh, S.M.; Babcock, D.F.; Jaiswal, B.S.; Gossen, J.A.; Esposito, G.; van Duin, M.; Conti, M. Soluble adenylyl cyclase (sAC) is indispensable for sperm function and fertilization (2006), Dev. Biol., 296, 353-362.
[Beazely 2006] Beazely, M.A.; Watts, V.J. Regulatory properties of adenylate cyclases type 5 and 6: A progress report (2006), Eur. J. Pharmacol., 535, 1-12.
[Abdel Motaal 2006] Abdel Motaal, A.; Tews, I.; Schultz, J.E.; Linder, J.U. Fatty acid regulation of adenylyl cyclase Rv2212 from Mycobacterium tuberculosis H37Rv (2006), FEBS J., 273, 4219-4228.
[Shenoy 2006] Shenoy, A.R.; Visweswariah, S.S. Mycobacterial adenylyl cyclases: biochemical diversity and structural plasticity (2006), FEBS Lett., 580, 3344-3352.
[Nlend 2007] Nlend, M.C.; Schmid, A.; Sutto, Z.; Ransford, G.A.; Conner, G.E.; Fregien, N.; Salathe, M. Calcium-mediated, purinergic stimulation and polarized localization of calcium-sensitive adenylyl cyclase isoforms in human airway epithelia (2007), FEBS Lett., 581, 3241-3246.
[Perez Vidakovics 2006] Perez Vidakovics, M.L.; Lamberti, Y.; van der Pol, W.L.; Yantorno, O.; Rodriguez, M.E. Adenylate cyclase influences filamentous haemagglutinin-mediated attachment of Bordetella pertussis to epithelial alveolar cells (2006), FEMS Immunol. Med. Microbiol., 48, 140-147.
[Ortiz-Capisano 2007a] Ortiz-Capisano, M.C.; Ortiz, P.A.; Harding, P.; Garvin, J.L.; Beierwaltes, W.H. Decreased intracellular calcium stimulates renin release via calcium-inhibitable adenylyl cyclase (2007), Hypertension, 49, 162-169.
[Gao 2007] Gao, X.; Sadana, R.; Dessauer, C.W.; Patel, T.B. Conditional stimulation of type V and VI adenylyl cyclases by G protein betagamma subunits (2007), J. Biol. Chem., 282, 294-302.
[Willoughby 2006] Willoughby, D.; Cooper, D.M. Ca2+ stimulation of adenylyl cyclase generates dynamic oscillations in cyclic AMP (2006), J. Cell Sci., 119, 828-836.
[Schmid 2007] Schmid, A.; Sutto, Z.; Nlend, M.C.; Horvath, G.; Schmid, N.; Buck, J.; Levin, L.R.; Conner, G.E.; Fregien, N.; Salathe, M. Soluble adenylyl cyclase is localized to cilia and contributes to ciliary beat frequency regulation via production of cAMP (2007), J. Gen. Physiol., 130, 99-109.
[Findeisen 2007] Findeisen, F.; Linder, J.U.; Schultz, A.; Schultz, J.E.; Bruegger, B.; Wieland, F.; Sinning, I.; Tews, I. The structure of the regulatory domain of the adenylyl cyclase Rv1264 from Mycobacterium tuberculosis with bound oleic acid (2007), J. Mol. Biol., 369, 1282-1295.
[Wachten 2006] Wachten, S.; Schlenstedt, J.; Gauss, R.; Baumann, A. Molecular identification and functional characterization of an adenylyl cyclase from the honeybee (2006), J. Neurochem., 96, 1580-1590.
[Nawoschik 2007] Nawoschik, S.P.; Olsen, M.; Smith, D.L.; Khawaja, X. Stable expression of adenylyl cyclase 2 leads to the functional rescue of human 5-HT6 receptor in a CHODUKX cell line (2007), J. Pharmacol. Toxicol. Methods, 55, 323-331.
[Lastro 2006] Lastro, M.; Collins, S.; Currie, W.B. Adenylyl cyclases in oocyte maturation: a characterization of AC isoforms in bovine cumulus cells (2006), Mol. Reprod. Dev., 73, 1202-1210.
[Willoughby 2007] Willoughby, D.; Cooper, D.M. Organization and Ca2+ regulation of adenylyl cyclases in cAMP microdomains (2007), Physiol. Rev., 87, 965-1010.
[Sinha 2007] Sinha, S.C.; Sprang, S.R. Structure, mechanism, regulation and evolution of class III nucleotidyl cyclases (2007), Rev. Physiol. Biochem. Pharmacol., 157, 105-140.
[Li 2008] Li, Y.; Descorbeth, M.; Anand-Srivastava, M.B. Role of oxidative stress in high glucose-induced decreased expression of Gialpha proteins and adenylyl cyclase signaling in vascular smooth muscle cells (2008), Am. J. Physiol. Heart Circ. Physiol., 294, H2845-H2854.
[Linder 2008] Linder, J.U. Structure-function relationships in Escherichia coli adenylate cyclase (2008), Biochem. J., 415, 449-454.
[Bosier 2009] Bosier, B.; Hermans, E.; Lambert, D.M. Concomitant activation of adenylyl cyclase suppresses the opposite influences of CB(1) cannabinoid receptor agonists on tyrosine hydroxylase expression (2009), Biochem. Pharmacol., 77, 216-227.
[Slotkin 2008] Slotkin, T.A.; Ryde, I.T.; Mackillop, E.A.; Bodwell, B.E.; Seidler, F.J. Adolescent nicotine administration changes the responses to nicotine given subsequently in adulthood: adenylyl cyclase cell signaling in brain regions during nicotine administration and withdrawal, and lasting effects (2008), Brain Res. Bull., 76, 522-530.
[Wann 2009] Wann, B.P.; DAnjou, B.; Bah, T.M.; Webster, H.H.; Godbout, R.; Rousseau, G. Effect of olfactory bulbectomy on adenylyl cyclase activity in the limbic system (2009), Brain Res. Bull., 79, 32-36.
[Xu 2008] Xu, X.L.; Lee, R.T.; Fang, H.M.; Wang, Y.M.; Li, R.; Zou, H.; Zhu, Y.; Wang, Y. Bacterial peptidoglycan triggers Candida albicans hyphal growth by directly activating the adenylyl cyclase Cyr1p (2008), Cell Host Microbe, 4, 28-39.
[Kloster 2008] Kloster, M.M.; Hafte, T.T.; Moltzau, L.R.; Naderi, E.H.; Dahle, M.K.; Skalhegg, B.S.; Gaudernack, G.; Levy, F.O.; Naderi, S.; Blomhoff, H.K. EBV infection renders B cells resistant to growth inhibition via adenylyl cyclase (2008), Cell. Signal., 20, 1169-1178.
[Baragli 2008] Baragli, A.; Grieco, M.L.; Trieu, P.; Villeneuve, L.R.; Hebert, T.E. Heterodimers of adenylyl cyclases 2 and 5 show enhanced functional responses in the presence of Galpha s (2008), Cell. Signal., 20, 480-492.
[Costa 2009] Costa, L.; Santangelo, F.; Li Volsi, G.; Ciranna, L. Modulation of AMPA receptor-mediated ion current by pituitary adenylate cyclase-activating polypeptide (PACAP) in CA1 pyramidal neurons from rat hippocampus (2009), Hippocampus, 19, 99-109.
[Mann 2008] Mann, L.; Heldman, E.; Shaltiel, G.; Belmaker, R.H.; Agam, G. Lithium preferentially inhibits adenylyl cyclase V and VII isoforms (2008), Int. J. Neuropsychopharmacol., 11, 533-539.
[Jiang 2008] Jiang, L.I.; Collins, J.; Davis, R.; Fraser, I.D.; Sternweis, P.C. Regulation of cAMP responses by the G12/13 pathway converges on adenylyl cyclase VII (2008), J. Biol. Chem., 283, 23429-23439.
[Gao 2008a] Gao, M.H.; Tang, T.; Guo, T.; Miyanohara, A.; Yajima, T.; Pestonjamasp, K.; Feramisco, J.R.; Hammond, H.K. Adenylyl cyclase type VI increases Akt activity and phospholamban phosphorylation in cardiac myocytes (2008), J. Biol. Chem., 283, 33527-33535.
[Sakihama 2008] Sakihama, T.; Masuda, K.; Sato, T.; Doi, T.; Kodama, T.; Hamakubo, T. Functional reconstitution of G-protein-coupled receptor-mediated adenylyl cyclase activation by a baculoviral co-display system (2008), J. Biotechnol., 135, 28-33.
[Tovey 2008] Tovey, S.C.; Dedos, S.G.; Taylor, E.J.; Church, J.E.; Taylor, C.W. Selective coupling of type 6 adenylyl cyclase with type 2 IP3 receptors mediates direct sensitization of IP3 receptors by cAMP (2008), J. Cell Biol., 183, 297-311.
[Jackson 2009] Jackson, C.R.; Chaurasia, S.S.; Zhou, H.; Haque, R.; Storm, D.R.; Michael Iuvone, P. Essential roles of dopamine D4 receptors and the type 1 adenylyl cyclase in photic control of cyclic AMP in photoreceptor cells (2009), J. Neurochem., 109, 148-157.
[Donati 2008] Donati, R.J.; Dwivedi, Y.; Roberts, R.C.; Conley, R.R.; Pandey, G.N.; Rasenick, M.M. Postmortem brain tissue of depressed suicides reveals increased Gs alpha localization in lipid raft domains where it is less likely to activate adenylyl cyclase (2008), J. Neurosci., 28, 3042-3050.
[Zhang 2008] Zhang, M.; Moon, C.; Chan, G.C.; Yang, L.; Zheng, F.; Conti, A.C.; Muglia, L.; Muglia, L.J.; Storm, D.R.; Wang, H. Ca-stimulated type 8 adenylyl cyclase is required for rapid acquisition of novel spatial information and for working/episodic-like memory (2008), J. Neurosci., 28, 4736-4744.
[Lomovatskaya 2008] Lomovatskaya, L.A.; Romanenko, A.S.; Filinova, N.V. Plant adenylate cyclases (2008), J. Recept. Signal Transduct. Res., 28, 531-542.
[Clark 2008] Clark, M.J.; Linderman, J.J.; Traynor, J.R. Endogenous regulators of G protein signaling differentially modulate full and partial mu-opioid agonists at adenylyl cyclase as predicted by a collision coupling model (2008), Mol. Pharmacol., 73, 1538-1548.
[Ristori 2008] Ristori, C.; Ferretti, M.E.; Pavan, B.; Cervellati, F.; Casini, G.; Catalani, E.; Dal Monte, M.; Biondi, C. Adenylyl cyclase/cAMP system involvement in the antiangiogenic effect of somatostatin in the retina. Results from transgenic mice (2008), Neurochem. Res., 33, 1247-1255.
[Dwivedi 2008] Dwivedi, Y.; Pandey, G.N. Adenylyl cyclase-cyclicAMP signaling in mood disorders: Role of the crucial phosphorylating enzyme protein kinase A (2008), Neuropsychiatr. Disease Treat., 4, 161-176.
[Sadana 2009] Sadana, R.; Dessauer, C.W. Physiological roles for G protein-regulated adenylyl cyclase isoforms: insights from knockout and overexpression studies (2009), Neurosignals, 17, 5-22.
[Mann 2009] Mann, L.; Heldman, E.; Bersudsky, Y.; Vatner, S.F.; Ishikawa, Y.; Almog, O.; Belmaker, R.H.; Agam, G. Inhibition of specific adenylyl cyclase isoforms by lithium and carbamazepine, but not valproate, may be related to their antidepressant effect (2009), Bipolar. Disord., 11, 885-896.
[Oener 2010] Oener, S.S.; Kaya, A.I.; Onaran, H.O.; Oezcan, G.; Ugur, O. beta2-Adrenoceptor, Gs and adenylate cyclase coupling in purified detergent-resistant, low density membrane fractions (2010), Eur. J. Pharmacol., 630, 42-52.
[Guo 2009] Guo, Y.L.; Mayer, H.; Vollmer, W.; Dittrich, D.; Sander, P.; Schultz, A.; Schultz, J.E. Polyphosphates from Mycobacterium bovis--potent inhibitors of class III adenylate cyclases (2009), FEBS J., 276, 1094-1103.
[Goettle 2009] Goettle, M.; Geduhn, J.; Koenig, B.; Gille, A.; Hoecherl, K.; Seifert, R. Characterization of mouse heart adenylyl cyclase (2009), J. Pharmacol. Exp. Ther., 329, 1156-1165.
[Suryanarayana 2009] Suryanarayana, S.; Goettle, M.; Huebner, M.; Gille, A.; Mou, T.C.; Sprang, S.R.; Richter, M.; Seifert, R. Differential inhibition of various adenylyl cyclase isoforms and soluble guanylyl cyclase by 2,3-O-(2,4,6-trinitrophenyl)-substituted nucleoside 5-triphosphates (2009), J. Pharmacol. Exp. Ther., 330, 687-695.
[Latini 2010] Latini, S.; Chiarpotto, M.; Muciaccia, B.; Vaccari, S.; Barberi, M.; Guglielmo, M.C.; Stefanini, M.; Cecconi, S.; Canipari, R. Inhibitory effect of pituitary adenylate cyclase activating polypeptide on the initial stages of rat follicle development (2010), Mol. Cell. Endocrinol., 320, 34-44.
[Jolivel 2009] Jolivel, V.; Basille, M.; Aubert, N.; de Jouffrey, S.; Ancian, P.; Le Bigot, J.F.; Noack, P.; Massonneau, M.; Fournier, A.; Vaudry, H.; Gonzalez, B.J.; Vaudry, D. Distribution and functional characterization of pituitary adenylate cyclase-activating polypeptide receptors in the brain of non-human primates (2009), Neuroscience, 160, 434-451.
[Rotte 2009] Rotte, C.; Krach, C.; Balfanz, S.; Baumann, A.; Walz, B.; Blenau, W. Molecular characterization and localization of the first tyramine receptor of the American cockroach (Periplaneta americana) (2009), Neuroscience, 162, 1120-1133.
[Hasanuzzaman 2010] Hasanuzzaman, M.; Yoshimura, M. Effects of straight chain alcohols on specific isoforms of adenylyl cyclase (2010), Alcohol. Clin. Exp. Res., 34, 743-749.
[Blount 2010] Blount, M. A timely characterization of vasopressin-sensitive adenylyl cyclase isoforms in the mouse inner medullary collecting duct (2010), Am. J. Physiol., 298, F857-F858.
[Derkach 2010] Derkach, K.; Shpakov, A.; Uspenskaya, Z.; Yudin, A. Functional characteristics of calcium-sensitive adenylyl cyclase of the infusorian Tetrahymena pyriformis (2010), Cell Tissue Biol., 4, 587-593.
[Fuss 2010] Fuss, N.; Mujagic, S.; Erber, J.; Wachten, S.; Baumann, A. Biochemical properties of heterologously expressed and native adenylyl cyclases from the honeybee brain (Apis mellifera L.) (2010), Insect Biochem. Mol. Biol., 40, 573-580.
[Erdorf 2011] Erdorf, M.; Seifert, R. Pharmacological characterization of adenylyl cyclase isoforms in rabbit kidney membranes (2011), Naunyn Schmiedebergs Arch. Pharmacol., 383, 357-372.
[Balfanz 2012] Balfanz, S.; Ehling, P.; Wachten, S.; Jordan, N.; Erber, J.; Mujagic, S.; Baumann, A. Functional characterization of transmembrane adenylyl cyclases from the honeybee brain (2012), Insect Biochem. Mol. Biol., 42, 435-445.
[Nikolic 2013] Nikolic, I.; Mitrovic, M.; Zelen, I.; Zaric, M.; Kastratovic, T.; Stanojevic, M.; Nenadovic, M.; Stojanovic, T. Inhibitory role of monovalent ions on rat brain cortex adenylyl cyclase activity (2013), J. Enzyme Inhib. Med. Chem., 28, 1061-1066.
[Kleinboelting 2014] Kleinboelting, S.; Diaz, A.; Moniot, S.; van den Heuvel, J.; Weyand, M.; Levin, L.R.; Buck, J.; Steegborn, C. Crystal structures of human soluble adenylyl cyclase reveal mechanisms of catalysis and of its activation through bicarbonate (2014), Proc. Natl. Acad. Sci. USA, 111, 3727-3732.